Type: synthetic organic

Targets:
- sphingosine kinase 1 [SPHK1] (inhibitor, inhibition; pIC50 5.6; human; PMID 30889352)
- sphingosine kinase 2 [SPHK2] (inhibitor, inhibition, selective; pIC50 7.5; human; PMID 30889352)

Ligand: compound 60 [PMID: 30889352]